Transport reactions in Haemonchus contortus (part 3 of 17)
Subsystem of Haecon_GEMv05, a genome-scale metabolic model of Haemonchus contortus. It holds 3575 reactions and 234 genes.

310. Mitochondrial Carrier (Mc) Tcdb:2.A.29.7.2 (MAR02418)
   cis-aconitate [mitochondria] + succinate [cytosol] <=> cis-aconitate [cytosol] + succinate [mitochondria]
   Genes: V3C99_000116
   Evidence: PMID 14598172, 16919238, 17173541, 18406340, 8132483

311. MAR06295
   cis-aconitate [cytosol] + H+ [cytosol] + malate [mitochondria] => cis-aconitate [mitochondria] + H+ [mitochondria] + malate [cytosol]
   Genes: V3C99_000116
   Evidence: PMID 14598172

312. Mitochondrial Carrier (Mc) Tcdb:2.A.29.7.2 (MAR02420)
   cis-aconitate [mitochondria] + malate [cytosol] <=> cis-aconitate [cytosol] + malate [mitochondria]
   Genes: V3C99_000116
   Evidence: PMID 14598172, 16919238, 17173541, 18406340, 8132483

313. MAR06296
   cis-aconitate [cytosol] + H+ [cytosol] + oxalate [mitochondria] => cis-aconitate [mitochondria] + H+ [mitochondria] + oxalate [cytosol]
   Genes: V3C99_000116
   Evidence: PMID 14598172

314. Mitochondrial Carrier (Mc) Tcdb:2.A.29.7.2 (MAR02422)
   cis-aconitate [mitochondria] + oxalate [cytosol] <=> cis-aconitate [cytosol] + oxalate [mitochondria]
   Genes: V3C99_000116
   Evidence: PMID 14598172, 16919238, 17173541, 18406340, 8132483

315. Transport of Cis-Aconitate, Extracellular (MAR09928)
   cis-aconitate [cytosol] + 3 Na+ [cytosol] <=> 3 Na+ [extracellular] + cis-aconitate [extracellular]

316. MAR06288
   citrate [cytosol] + H+ [cytosol] + oxalate [mitochondria] => citrate [mitochondria] + H+ [mitochondria] + oxalate [cytosol]
   Genes: V3C99_000116
   Evidence: PMID 14598172

317. MAR04957
   citrate [mitochondria] => citrate [cytosol]

318. MAR06287
   citrate [cytosol] + H+ [cytosol] + succinate [mitochondria] => citrate [mitochondria] + H+ [mitochondria] + succinate [cytosol]
   Genes: V3C99_000116
   Evidence: PMID 14598172

319. Citrate Transport, Mitochondrial (MAR00125), EC 4.2.1.56
   citrate [cytosol] + malate [mitochondria] <=> citrate [mitochondria] + malate [cytosol]
   Genes: V3C99_000116
   Evidence: PMID 14598172

320. Mitochondrial Carrier (Mc) Tcdb:2.A.29.7.2 (MAR02220)
   citrate [cytosol] + succinate [mitochondria] <=> citrate [mitochondria] + succinate [cytosol]
   Genes: V3C99_000116
   Evidence: PMID 14598172, 16919238, 17173541, 18406340, 8132483

321. MAR06987
   succinate [cytosol] <=> succinate [peroxisome]

322. Mitochondrial Carrier (Mc) Tcdb:2.A.29.7.2 (MAR02413)
   isocitrate [mitochondria] + succinate [cytosol] <=> isocitrate [cytosol] + succinate [mitochondria]
   Genes: V3C99_000116
   Evidence: PMID 14598172, 16919238, 17173541, 18406340, 8132483

323. MAR06290
   H+ [cytosol] + isocitrate [cytosol] + succinate [mitochondria] => H+ [mitochondria] + isocitrate [mitochondria] + succinate [cytosol]
   Genes: V3C99_000116
   Evidence: PMID 14598172

324. MAR06297
   isocitrate [mitochondria] + PEP [cytosol] <=> isocitrate [cytosol] + PEP [mitochondria]
   Genes: V3C99_000116
   Evidence: PMID 14598172

325. MAR06291
   H+ [cytosol] + isocitrate [cytosol] + malate [mitochondria] => H+ [mitochondria] + isocitrate [mitochondria] + malate [cytosol]
   Genes: V3C99_000116
   Evidence: PMID 14598172

326. Mitochondrial Carrier (Mc) Tcdb:2.A.29.7.2 (MAR02216)
   isocitrate [mitochondria] + malate [cytosol] <=> isocitrate [cytosol] + malate [mitochondria]
   Genes: V3C99_000116
   Evidence: PMID 14598172, 16919238, 17173541, 18406340, 8132483

327. MAR06292
   H+ [cytosol] + isocitrate [cytosol] + oxalate [mitochondria] => H+ [mitochondria] + isocitrate [mitochondria] + oxalate [cytosol]
   Genes: V3C99_000116
   Evidence: PMID 14598172

328. Mitochondrial Carrier (Mc) Tcdb:2.A.29.7.2 (MAR02414)
   isocitrate [mitochondria] + oxalate [cytosol] <=> isocitrate [cytosol] + oxalate [mitochondria]
   Genes: V3C99_000116
   Evidence: PMID 14598172, 16919238, 17173541, 18406340, 8132483

329. MAR06986
   isocitrate [cytosol] <=> isocitrate [peroxisome]

330. Transport of Isocitrate (MAR09831)
   isocitrate [extracellular] <=> isocitrate [cytosol]

331. MAR03949
   malate [mitochondria] + OAA [cytosol] => malate [cytosol] + OAA [mitochondria]

332. MAR04855
   fumarate [cytosol] + malate [mitochondria] <=> fumarate [mitochondria] + malate [cytosol]
   Genes: V3C99_012386
   Evidence: PMID 14598172, 17173541, 18406340, 10585886, 4424886, 4441366, 5099217, 8329439

333. Transport Reaction for Malate (MAR08980)
   malate [peroxisome] <=> malate [cytosol]
   Evidence: PMID 17173541

334. Transport of L-Malate (MAR09030)
   malate [extracellular] <=> malate [cytosol]

335. MAR04738
   2-aminoadipate 6-semialdehyde [cytosol] + L-2-aminoadipate [mitochondria] <=> 2-aminoadipate 6-semialdehyde [mitochondria] + L-2-aminoadipate [cytosol]

336. Transport of L-2-Aminoadipate (MAR09832)
   L-2-aminoadipate [extracellular] <=> L-2-aminoadipate [cytosol]

337. MAR06020
   pyruvate [cytosol] + retinoate [extracellular] <=> pyruvate [extracellular] + retinoate [cytosol]
   Genes: V3C99_014960 or V3C99_014962
   Evidence: PMID 12739169

338. MAR04928
   H+ [extracellular] + pyruvate [extracellular] => H+ [cytosol] + pyruvate [cytosol]
   Genes: V3C99_014960 or V3C99_014962
   Evidence: PMID 12739169, 18305372

339. MAR06015
   acetate [cytosol] + pyruvate [extracellular] <=> acetate [extracellular] + pyruvate [cytosol]
   Genes: V3C99_014960 or V3C99_014962
   Evidence: PMID 12739169

340. MAR04935
   acetate [extracellular] + H+ [extracellular] => acetate [cytosol] + H+ [cytosol]
   Genes: V3C99_014960 or V3C99_014962
   Evidence: PMID 12107270, 12739169, 12829793, 17173541, 17245649, 18305372, 18375207, 8476015, 8557697, 9651205, 9786900

341. MAR06031
   acetate [cytosol] + formate [extracellular] <=> acetate [extracellular] + formate [cytosol]
   Genes: V3C99_014960 or V3C99_014962
   Evidence: PMID 12739169

342. MAR06032
   acetate [cytosol] + propanoate [extracellular] <=> acetate [extracellular] + propanoate [cytosol]
   Genes: V3C99_014960 or V3C99_014962
   Evidence: PMID 12739169

343. MAR06033
   acetate [extracellular] + L-lactate [cytosol] <=> acetate [cytosol] + L-lactate [extracellular]
   Genes: V3C99_014960 or V3C99_014962
   Evidence: PMID 12739169

344. MAR06034
   acetate [cytosol] + butyrate [extracellular] <=> acetate [extracellular] + butyrate [cytosol]
   Genes: V3C99_014960 or V3C99_014962
   Evidence: PMID 12739169

345. MAR06035
   acetate [cytosol] + retinoate [extracellular] <=> acetate [extracellular] + retinoate [cytosol]
   Genes: V3C99_014960 or V3C99_014962
   Evidence: PMID 12739169

346. MAR06040
   formate [cytosol] + retinoate [extracellular] <=> formate [extracellular] + retinoate [cytosol]
   Genes: V3C99_014960 or V3C99_014962
   Evidence: PMID 12739169

347. MAR06016
   formate [cytosol] + pyruvate [extracellular] <=> formate [extracellular] + pyruvate [cytosol]
   Genes: V3C99_014960 or V3C99_014962
   Evidence: PMID 12739169

348. MAR06037
   formate [cytosol] + propanoate [extracellular] <=> formate [extracellular] + propanoate [cytosol]
   Genes: V3C99_014960 or V3C99_014962
   Evidence: PMID 12739169

349. MAR06038
   formate [extracellular] + L-lactate [cytosol] <=> formate [cytosol] + L-lactate [extracellular]
   Genes: V3C99_014960 or V3C99_014962
   Evidence: PMID 12739169

350. MAR06039
   butyrate [cytosol] + formate [extracellular] <=> butyrate [extracellular] + formate [cytosol]
   Genes: V3C99_014960 or V3C99_014962
   Evidence: PMID 12739169

351. MAR06043
   butyrate [cytosol] + propanoate [extracellular] <=> butyrate [extracellular] + propanoate [cytosol]
   Genes: V3C99_014960 or V3C99_014962
   Evidence: PMID 12739169

352. MAR06048
   butyrate [extracellular] + L-lactate [cytosol] <=> butyrate [cytosol] + L-lactate [extracellular]
   Genes: V3C99_014960 or V3C99_014962
   Evidence: PMID 12739169

353. MAR06051
   butyrate [cytosol] + retinoate [extracellular] <=> butyrate [extracellular] + retinoate [cytosol]
   Genes: V3C99_014960 or V3C99_014962
   Evidence: PMID 12739169

354. MAR06044
   propanoate [cytosol] + retinoate [extracellular] <=> propanoate [extracellular] + retinoate [cytosol]
   Genes: V3C99_014960 or V3C99_014962
   Evidence: PMID 12739169

355. MAR06017
   propanoate [cytosol] + pyruvate [extracellular] <=> propanoate [extracellular] + pyruvate [cytosol]
   Genes: V3C99_014960 or V3C99_014962
   Evidence: PMID 12739169

356. MAR06042
   L-lactate [cytosol] + propanoate [extracellular] <=> L-lactate [extracellular] + propanoate [cytosol]
   Genes: V3C99_014960 or V3C99_014962
   Evidence: PMID 12739169

357. MAR05998
   H+ [extracellular] + L-lactate [extracellular] <=> H+ [cytosol] + L-lactate [cytosol]
   Genes: V3C99_014960 or V3C99_014962
   Evidence: PMID 12739169, 18305372, 11101640, 23935841, 31719150

358. MAR06018
   L-lactate [cytosol] + pyruvate [extracellular] <=> L-lactate [extracellular] + pyruvate [cytosol]
   Genes: V3C99_014960 or V3C99_014962
   Evidence: PMID 12739169

359. MAR06049
   L-lactate [cytosol] + retinoate [extracellular] <=> L-lactate [extracellular] + retinoate [cytosol]
   Genes: V3C99_014960 or V3C99_014962
   Evidence: PMID 12739169

360. Transport of 15-Keto-Prostaglandin F2A, Lactate Antiport (MAR09964), EC 3.1.1.4
   L-lactate [extracellular] + 15-Keto-Prostaglandin F2A [cytosol] <=> L-lactate [cytosol] + 15-Keto-Prostaglandin F2A [extracellular]
   Evidence: PMID 11997326

361. Transport of L-Lactate via Diffusion, Mitochondrial (MAR01485), EC 2.3.1.21
   L-lactate [cytosol] => L-lactate [mitochondria]
   Genes: V3C99_013343 or V3C99_015059 or V3C99_015362 or V3C99_018763
   Evidence: PMID 12096044, 16126913, 9733774

362. Transport of Prostaglandin A2, Lactate Antiport (MAR10022)
   L-lactate [extracellular] + prostaglandin A2 [cytosol] <=> L-lactate [cytosol] + prostaglandin A2 [extracellular]
   Evidence: PMID 11997326

363. Transport of Prostaglandin J2, Lactate Antiport (MAR10134)
   L-lactate [extracellular] + prostaglandin J2 [cytosol] <=> L-lactate [cytosol] + prostaglandin J2 [extracellular]
   Evidence: PMID 11997326

364. Transport of Prostaglandin E3, Lactate Antiport (MAR10138)
   L-lactate [extracellular] + prostaglandin E3 [cytosol] <=> L-lactate [cytosol] + prostaglandin E3 [extracellular]
   Evidence: PMID 11997326

365. Transport of 6-Oxo-Prostaglandin F1Alpha, Lactate Antiport (MAR10152)
   6-oxo-prostaglandin F1alpha [cytosol] + L-lactate [extracellular] <=> L-lactate [cytosol] + 6-oxo-prostaglandin F1alpha [extracellular]
   Evidence: PMID 11997326

366. Transport of 15-Deoxy-Pgd2, Antiport with Lactate (MAR10168)
   15-deoxy-PGD2 [cytosol] + L-lactate [extracellular] <=> L-lactate [cytosol] + 15-deoxy-PGD2 [extracellular]
   Evidence: PMID 11997326

367. MAR06269
   prostaglandin E3 [cytosol] <=> prostaglandin E3 [extracellular]
   Evidence: PMID 12883891, 12856180, 11023036, 1554704, 18021224, 4553030, 793184, 8725559, 8781017, 12739169

368. Transport of Prostaglandin J2, Diffusion (MAR10135)
   prostaglandin J2 [cytosol] <=> prostaglandin J2 [extracellular]

369. MAR06260
   prostaglandin A2 [cytosol] <=> prostaglandin A2 [extracellular]
   Evidence: PMID 12883891, 12856180, 11023036, 1554704, 18021224, 4553030, 793184, 8725559, 8781017, 12739169

370. MAR08721
   retinoate [cytosol] <=> retinoate [extracellular]

371. MAR08722
   retinoate [cytosol] => retinoate [endoplasmic reticulum]

372. Retinoate Transport, Nuclear (MAR01686), EC 1.5.1.12
   retinoate [cytosol] <=> retinoate [nucleus]
   Evidence: PMID 1503811

373. MAR04926
   H+ [cytosol] + pyruvate [cytosol] => H+ [mitochondria] + pyruvate [mitochondria]
   Genes: (V3C99_006396 or V3C99_006397) and V3C99_002491
   Evidence: PMID 22628558, 27317664

374. MAR05426
   acetoacetate [cytosol] + pyruvate [mitochondria] <=> acetoacetate [mitochondria] + pyruvate [cytosol]

375. MAR04930
   H+ [cytosol] + pyruvate [cytosol] <=> H+ [peroxisome] + pyruvate [peroxisome]
   Genes: V3C99_014960 or V3C99_014962
   Evidence: PMID 12739169, 18305372

376. Propionate Transport, Diffusion (MAR01641)
   propanoate [cytosol] => propanoate [mitochondria]
   Evidence: PMID 8135845

377. Propionate Transport, Diffusion (MAR01640)
   propanoate [extracellular] => propanoate [cytosol]
   Evidence: PMID 8135845

378. MAR06529
   chloride [extracellular] + 2 formate [cytosol] => chloride [cytosol] + 2 formate [extracellular]
   Genes: V3C99_004142 or V3C99_009264 or V3C99_010285 or V3C99_016608 or V3C99_017215 or V3C99_019087

379. MAR08670
   2 chloride [extracellular] + formate [cytosol] => 2 chloride [cytosol] + formate [extracellular]
   Genes: V3C99_004142 or V3C99_009264 or V3C99_010285 or V3C99_017215 or V3C99_019087

380. MAR08871
   formate [cytosol] <=> formate [nucleus]

381. MAR09679
   acetate [peroxisome] <=> acetate [cytosol]

382. Acetate Mitochondrial Transport via Proton Symport (MAR00061), EC 2.1.1.4
   acetate [cytosol] + H+ [cytosol] <=> acetate [mitochondria] + H+ [mitochondria]
   Evidence: PMID 10198029, 15755952

383. Acetoacetate Intracellular Transport Unknown Mechanism (MAR00056), EC 2.3.1.16
   acetoacetate [cytosol] <=> acetoacetate [peroxisome]

384. MAR08075
   2-hydroxybutyrate [extracellular] + H+ [extracellular] => 2-hydroxybutyrate [cytosol] + H+ [cytosol]
   Genes: V3C99_014960 or V3C99_014962

385. MAR08076
   2 HCO3- [cytosol] + Na+ [cytosol] => 2 HCO3- [extracellular] + Na+ [extracellular]
   Genes: V3C99_004763

386. MAR08077
   3 HCO3- [cytosol] + Na+ [cytosol] => 3 HCO3- [extracellular] + Na+ [extracellular]
   Genes: V3C99_004763

387. MAR08551
   HCO3- [cytosol] + leukotriene C4 [extracellular] => HCO3- [extracellular] + leukotriene C4 [cytosol]
   Genes: V3C99_014582

388. MAR01082
   leukotriene C4 [cytosol] => leukotriene C4 [extracellular]
   Genes: V3C99_017265
   Evidence: PMID 2753893, 10064732

389. MAR08632
   bilirubin-monoglucuronoside [extracellular] + HCO3- [cytosol] => bilirubin-monoglucuronoside [cytosol] + HCO3- [extracellular]
   Genes: V3C99_014582

390. MAR08633
   ATP [cytosol] + bilirubin-monoglucuronoside [cytosol] + H2O [cytosol] => ADP [cytosol] + bilirubin-monoglucuronoside [extracellular] + H+ [cytosol] + Pi [cytosol]
   Genes: V3C99_017265

391. Glucuronidated Compound Transport (MAR00090)
   bilirubin-monoglucuronoside [cytosol] <=> bilirubin-monoglucuronoside [endoplasmic reticulum]

392. MAR01897
   ATP [endoplasmic reticulum] + bilirubin-monoglucuronoside [endoplasmic reticulum] + H2O [endoplasmic reticulum] => ADP [endoplasmic reticulum] + bilirubin-monoglucuronoside [extracellular] + H+ [endoplasmic reticulum] + Pi [endoplasmic reticulum]
   Genes: V3C99_017265
   Evidence: PMID 16983557, 16847695

393. MAR08659
   cholate [extracellular] + HCO3- [cytosol] => cholate [cytosol] + HCO3- [extracellular]
   Genes: V3C99_014582

394. MAR01850
   cholate [cytosol] <=> cholate [endoplasmic reticulum]
   Evidence: PMID 15975683

395. MAR08658
   ATP [cytosol] + cholate [cytosol] + H2O [cytosol] => ADP [cytosol] + cholate [extracellular] + H+ [cytosol] + Pi [cytosol]
   Genes: V3C99_006669 or V3C99_010198 or V3C99_017265

396. MAR08660
   cholate [extracellular] + 2 Na+ [extracellular] => cholate [cytosol] + 2 Na+ [cytosol]
   Genes: V3C99_000669 or V3C99_010964

397. MAR08847
   dehydroepiandrosterone sulfate [extracellular] + HCO3- [cytosol] => dehydroepiandrosterone sulfate [cytosol] + HCO3- [extracellular]
   Genes: V3C99_014582

398. MAR07951
   dehydroepiandrosterone sulfate [cytosol] <=> dehydroepiandrosterone sulfate [endoplasmic reticulum]

399. MAR08879
   glycocholate [extracellular] + HCO3- [cytosol] => glycocholate [cytosol] + HCO3- [extracellular]
   Genes: V3C99_014582

400. MAR01852
   glycocholate [cytosol] + lepidimoide [cytosol] <=> glycocholate [extracellular] + lepidimoide [extracellular]
   Genes: V3C99_000669
   Evidence: PMID 15975683

401. Bile Acid Intracellular Transport (MAR01354), EC 2.4.1.88
   glycocholate [extracellular] <=> glycocholate [cytosol]

402. Bile Acid Intracellular Transport (MAR01368)
   glycocholate [peroxisome] <=> glycocholate [cytosol]

403. MAR01859
   glycochenodeoxycholate [cytosol] + lepidimoide [cytosol] <=> glycochenodeoxycholate [extracellular] + lepidimoide [extracellular]

404. Bile Acid Intracellular Transport (MAR00219), EC 1.14.19.1
   glycochenodeoxycholate [extracellular] <=> glycochenodeoxycholate [cytosol]

405. Bile Acid Intracellular Transport (MAR00220), EC 1.14.19.1
   glycochenodeoxycholate [peroxisome] <=> glycochenodeoxycholate [cytosol]

406. MAR08937
   HCO3- [cytosol] + prostaglandin I2 [extracellular] => HCO3- [extracellular] + prostaglandin I2 [cytosol]

407. MAR01309
   prostaglandin I2 [cytosol] <=> prostaglandin I2 [endoplasmic reticulum]

408. Formation of Prostaglandin I2 (MAR10395)
   prostaglandin I2 <=> 15-Keto-Prostaglandin F2A  (cytosol)
   Evidence: PMID 21962087

409. Free Diffusion (MAR02225)
   HCO3- [cytosol] <=> HCO3- [mitochondria]
   Evidence: PMID 911815

410. Transport by OATP1B Carriers into Extracellular Space (MAR11797)
   coproporphyrin I [extracellular] + HCO3- [cytosol] => coproporphyrin I [cytosol] + HCO3- [extracellular]
   Genes: V3C99_014582
   Evidence: PMID 26383540

411. MAR09649
   coproporphyrin I [cytosol] <=> coproporphyrin I [extracellular]

412. Transport by OATP1B Carriers into Extracellular Space (MAR11798), EC 3.6.3.44
   coproporphyrin III [extracellular] + HCO3- [cytosol] => coproporphyrin III [cytosol] + HCO3- [extracellular]
   Genes: V3C99_014582
   Evidence: PMID 26383540

413. MAR09650
   coproporphyrin III [cytosol] <=> coproporphyrin III [extracellular]

414. Transport by Atb Binding Cassette Transporter ABCc2 into Extracellular Space (MAR11799)
   ATP [cytosol] + coproporphyrin III [cytosol] + H2O [cytosol] => ADP [cytosol] + coproporphyrin III [extracellular] + H+ [cytosol] + Pi [cytosol]
   Genes: V3C99_001963
   Evidence: PMID 19656454, 25573285

415. MAR06526
   2 chloride [extracellular] + Na+ [extracellular] + NH4+ [extracellular] => 2 chloride [cytosol] + Na+ [cytosol] + NH4+ [cytosol]
   Genes: V3C99_014311

416. MAR06527
   chloride [extracellular] + NH4+ [extracellular] => chloride [cytosol] + NH4+ [cytosol]
   Genes: V3C99_009272

417. MAR06533
   2 chloride [extracellular] + hydroxide [cytosol] => 2 chloride [cytosol] + hydroxide [extracellular]
   Genes: V3C99_004142 or V3C99_009264 or V3C99_010285 or V3C99_017215 or V3C99_019087

418. MAR08671
   chloride [extracellular] + 2 iodide [cytosol] => chloride [cytosol] + 2 iodide [extracellular]
   Genes: V3C99_004142 or V3C99_009264 or V3C99_010285 or V3C99_016608 or V3C99_017215 or V3C99_019087

419. MAR09613
   4-aminobutyrate [extracellular] + chloride [extracellular] + 2 Na+ [extracellular] => 4-aminobutyrate [cytosol] + chloride [cytosol] + 2 Na+ [cytosol]
   Genes: V3C99_007281

420. MAR07738
   3 4-aminobutyrate [cytosol] + ATP [cytosol] + H2O [cytosol] => 3 4-aminobutyrate [extracellular] + ADP [cytosol] + H+ [cytosol] + Pi [cytosol]
   Genes: V3C99_000700

421. MAR04691
   4-aminobutyrate [extracellular] + 2 Na+ [extracellular] => 4-aminobutyrate [cytosol] + 2 Na+ [cytosol]
   Genes: V3C99_007281

422. MAR04692
   4-aminobutyrate [cytosol] <=> 4-aminobutyrate [mitochondria]

423. MAR08355
   4-aminobutyrate [cytosol] + H+ [cytosol] <=> 4-aminobutyrate [lysosome] + H+ [lysosome]
   Genes: V3C99_000117

424. GABA Secretion via Secretory Vesicle (ATP Driven) (MAR01314)
   4-aminobutyrate [cytosol] + ATP [cytosol] + H2O [cytosol] => 4-aminobutyrate [extracellular] + ADP [cytosol] + H+ [cytosol] + Pi [cytosol]
   Genes: V3C99_000700
   Evidence: PMID 12750892, 15383652

425. MAR08354
   4-aminobutyrate [extracellular] + H+ [extracellular] => 4-aminobutyrate [cytosol] + H+ [cytosol]
   Genes: V3C99_000117

426. Transport of GABA (MAR07752)
   4-aminobutyrate [cytosol] => 4-aminobutyrate [nucleus]

427. MAR09620
   chloride [extracellular] + choline [extracellular] + Na+ [extracellular] => chloride [cytosol] + choline [cytosol] + Na+ [cytosol]
   Genes: V3C99_008513

428. MAR04954
   choline [cytosol] <=> choline [extracellular]
   Genes: V3C99_019111
   Evidence: PMID 16636297, 18632827, 8707261

429. MAR07734
   choline [extracellular] + Na+ [extracellular] => choline [cytosol] + Na+ [cytosol]
   Genes: V3C99_008513

430. MAR08657
   choline [cytosol] <=> choline [mitochondria]

431. MAR08361
   choline [cytosol] <=> choline [nucleus]

432. MAR08524
   choline [cytosol] <=> choline [Golgi apparatus]

433. MAR08526
   choline [cytosol] <=> choline [endoplasmic reticulum]

434. Chloride Transport via Hydroxide Antiport (2:1) (MAR00126), EC 2.7.3.2
   2 chloride [extracellular] + H2O [cytosol] => 2 chloride [cytosol] + H2O [extracellular]
   Genes: V3C99_004142 or V3C99_009264 or V3C99_010285 or V3C99_017215 or V3C99_019087
   Evidence: PMID 12759755

435. Transport of L-Oh-Proline by the Apical Imino Amino Acid Transporters in Kidney And Intestine (MAR06860)
   chloride [extracellular] + 2 Na+ [extracellular] + trans-4-hydroxy-L-proline [extracellular] => chloride [cytosol] + 2 Na+ [cytosol] + trans-4-hydroxy-L-proline [cytosol]
   Genes: V3C99_017463
   Evidence: PMID 19657969, 15632147, 18195088, 18400692, 19184091

436. Transport of L-Proline by the Apical Imino Amino Acid Transporters (MAR07194)
   chloride [extracellular] + 2 Na+ [extracellular] + proline [extracellular] => chloride [cytosol] + 2 Na+ [cytosol] + proline [cytosol]
   Genes: V3C99_017463
   Evidence: PMID 19657969, 15632147, 18195088, 18400692

437. MAR05087
   proline [cytosol] => proline [extracellular]
   Genes: V3C99_000117 or V3C99_004581 or V3C99_007156 or V3C99_011188 or V3C99_013404
   Evidence: PMID 12930836, 16288981, 911815, 10049700, 10574970, 11389679, 11557028, 11564694, 12824232, 14574404

438. MAR05322
   Na+ [extracellular] + proline [extracellular] => Na+ [cytosol] + proline [cytosol]
   Genes: V3C99_017463
   Evidence: PMID 12845534, 10823827, 11452978, 15632147

439. MAR05467
   glycine [cytosol] + proline [extracellular] <=> glycine [extracellular] + proline [cytosol]
   Genes: V3C99_004581 or V3C99_007156
   Evidence: PMID 14770309, 14770310

440. MAR05076
   glycine [extracellular] => glycine [cytosol]
   Genes: V3C99_000117 or V3C99_004581 or V3C99_007156 or V3C99_011188 or V3C99_013404 or V3C99_017463
   Evidence: PMID 12930836, 16288981, 911815, 10049700, 10574970, 11389679, 11557028, 11564694, 12824232, 14574404

441. MAR05458
   alanine [cytosol] + glycine [extracellular] <=> alanine [extracellular] + glycine [cytosol]
   Genes: V3C99_004581 or V3C99_007156
   Evidence: PMID 14770309, 14770310

442. MAR05077
   alanine [extracellular] => alanine [cytosol]
   Genes: V3C99_000117 or V3C99_004581 or V3C99_007156 or V3C99_011188 or V3C99_013404
   Evidence: PMID 12930836, 16288981, 911815, 10049700, 10574970, 11389679, 11557028, 11564694, 12824232, 14574404

443. MAR05473
   alanine [cytosol] + glutamine [extracellular] <=> alanine [extracellular] + glutamine [cytosol]
   Genes: V3C99_004581 or V3C99_007156
   Evidence: PMID 14770309, 14770310

444. MAR05305
   alanine [extracellular] + Na+ [extracellular] => alanine [cytosol] + Na+ [cytosol]
   Genes: V3C99_011188 or V3C99_013404 or V3C99_017463
   Evidence: PMID 12845534, 10823827, 11452978, 15632147

445. MAR05474
   alanine [cytosol] + serine [extracellular] <=> alanine [extracellular] + serine [cytosol]
   Genes: V3C99_004581 or V3C99_007156
   Evidence: PMID 14770309, 14770310

446. MAR05475
   alanine [cytosol] + methionine [extracellular] <=> alanine [extracellular] + methionine [cytosol]
   Genes: V3C99_004581 or V3C99_007156
   Evidence: PMID 14770309, 14770310

447. MAR05476
   alanine [cytosol] + tryptophan [extracellular] <=> alanine [extracellular] + tryptophan [cytosol]
   Genes: V3C99_004581 or V3C99_007156
   Evidence: PMID 14770309, 14770310

448. MAR05477
   alanine [cytosol] + phenylalanine [extracellular] <=> alanine [extracellular] + phenylalanine [cytosol]
   Genes: V3C99_004581 or V3C99_007156
   Evidence: PMID 14770309, 14770310

449. MAR05478
   alanine [cytosol] + tyrosine [extracellular] <=> alanine [extracellular] + tyrosine [cytosol]
   Genes: V3C99_004581 or V3C99_007156
   Evidence: PMID 14770309, 14770310

450. MAR05479
   alanine [cytosol] + cysteine [extracellular] <=> alanine [extracellular] + cysteine [cytosol]
   Genes: V3C99_004581 or V3C99_007156
   Evidence: PMID 14770309, 14770310

451. MAR05480
   alanine [cytosol] + leucine [extracellular] <=> alanine [extracellular] + leucine [cytosol]
   Genes: V3C99_004581 or V3C99_007156
   Evidence: PMID 14770309, 14770310

452. MAR05481
   alanine [cytosol] + proline [extracellular] <=> alanine [extracellular] + proline [cytosol]
   Genes: V3C99_004581 or V3C99_007156
   Evidence: PMID 14770309, 14770310

453. MAR05482
   alanine [cytosol] + asparagine [extracellular] <=> alanine [extracellular] + asparagine [cytosol]
   Genes: V3C99_004581 or V3C99_007156
   Evidence: PMID 14770309, 14770310

454. MAR05483
   alanine [cytosol] + valine [extracellular] <=> alanine [extracellular] + valine [cytosol]
   Genes: V3C99_004581 or V3C99_007156
   Evidence: PMID 14770309, 14770310

455. MAR05484
   alanine [cytosol] + threonine [extracellular] <=> alanine [extracellular] + threonine [cytosol]
   Genes: V3C99_004581 or V3C99_007156
   Evidence: PMID 14770309, 14770310

456. MAR05485
   alanine [cytosol] + homoserine [extracellular] <=> alanine [extracellular] + homoserine [cytosol]
   Genes: V3C99_004581 or V3C99_007156
   Evidence: PMID 14770309, 14770310

457. MAR05486
   alanine [cytosol] + isoleucine [extracellular] <=> alanine [extracellular] + isoleucine [cytosol]
   Genes: V3C99_004581 or V3C99_007156
   Evidence: PMID 14770309, 14770310

458. MAR05602
   alanine [extracellular] + glycine [cytosol] + Na+ [extracellular] => alanine [cytosol] + glycine [extracellular] + Na+ [cytosol]
   Genes: V3C99_004581 or V3C99_007156
   Evidence: PMID 14770309, 14770310

459. MAR05587
   alanine [cytosol] + glycine [extracellular] + Na+ [extracellular] => alanine [extracellular] + glycine [cytosol] + Na+ [cytosol]
   Genes: V3C99_004581 or V3C99_007156
   Evidence: PMID 14770309, 14770310

460. MAR05603
   alanine [extracellular] + glutamine [cytosol] + Na+ [extracellular] => alanine [cytosol] + glutamine [extracellular] + Na+ [cytosol]
   Genes: V3C99_004581
   Evidence: PMID 14770309, 14770310

461. MAR05618
   alanine [cytosol] + glutamine [extracellular] + Na+ [extracellular] => alanine [extracellular] + glutamine [cytosol] + Na+ [cytosol]
   Genes: V3C99_004581
   Evidence: PMID 14770309, 14770310

462. MAR05604
   alanine [extracellular] + Na+ [extracellular] + serine [cytosol] => alanine [cytosol] + Na+ [cytosol] + serine [extracellular]
   Genes: V3C99_004581
   Evidence: PMID 14770309, 14770310

463. MAR05633
   alanine [cytosol] + Na+ [extracellular] + serine [extracellular] => alanine [extracellular] + Na+ [cytosol] + serine [cytosol]
   Genes: V3C99_004581
   Evidence: PMID 14770309, 14770310

464. MAR05605
   alanine [extracellular] + methionine [cytosol] + Na+ [extracellular] => alanine [cytosol] + methionine [extracellular] + Na+ [cytosol]
   Genes: V3C99_004581 or V3C99_007156
   Evidence: PMID 14770309, 14770310

465. MAR05648
   alanine [cytosol] + methionine [extracellular] + Na+ [extracellular] => alanine [extracellular] + methionine [cytosol] + Na+ [cytosol]
   Genes: V3C99_004581 or V3C99_007156
   Evidence: PMID 14770309, 14770310

466. MAR05606
   alanine [extracellular] + Na+ [extracellular] + tryptophan [cytosol] => alanine [cytosol] + Na+ [cytosol] + tryptophan [extracellular]
   Genes: V3C99_004581 or V3C99_007156
   Evidence: PMID 14770309, 14770310

467. MAR05663
   alanine [cytosol] + Na+ [extracellular] + tryptophan [extracellular] => alanine [extracellular] + Na+ [cytosol] + tryptophan [cytosol]
   Genes: V3C99_004581 or V3C99_007156
   Evidence: PMID 14770309, 14770310

468. MAR05607
   alanine [extracellular] + Na+ [extracellular] + phenylalanine [cytosol] => alanine [cytosol] + Na+ [cytosol] + phenylalanine [extracellular]
   Genes: V3C99_004581 or V3C99_007156
   Evidence: PMID 14770309, 14770310

469. MAR05678
   alanine [cytosol] + Na+ [extracellular] + phenylalanine [extracellular] => alanine [extracellular] + Na+ [cytosol] + phenylalanine [cytosol]
   Genes: V3C99_004581
   Evidence: PMID 14770309, 14770310

470. MAR05608
   alanine [extracellular] + Na+ [extracellular] + tyrosine [cytosol] => alanine [cytosol] + Na+ [cytosol] + tyrosine [extracellular]
   Genes: V3C99_004581 or V3C99_007156
   Evidence: PMID 14770309, 14770310

471. MAR05693
   alanine [cytosol] + Na+ [extracellular] + tyrosine [extracellular] => alanine [extracellular] + Na+ [cytosol] + tyrosine [cytosol]
   Genes: V3C99_004581
   Evidence: PMID 14770309, 14770310

472. MAR05609
   alanine [extracellular] + cysteine [cytosol] + Na+ [extracellular] => alanine [cytosol] + cysteine [extracellular] + Na+ [cytosol]
   Genes: V3C99_004581
   Evidence: PMID 14770309, 14770310

473. MAR05708
   alanine [cytosol] + cysteine [extracellular] + Na+ [extracellular] => alanine [extracellular] + cysteine [cytosol] + Na+ [cytosol]
   Genes: V3C99_004581
   Evidence: PMID 14770309, 14770310

474. MAR05610
   alanine [extracellular] + leucine [cytosol] + Na+ [extracellular] => alanine [cytosol] + leucine [extracellular] + Na+ [cytosol]
   Genes: V3C99_004581 or V3C99_007156
   Evidence: PMID 14770309, 14770310

475. MAR05723
   alanine [cytosol] + leucine [extracellular] + Na+ [extracellular] => alanine [extracellular] + leucine [cytosol] + Na+ [cytosol]
   Genes: V3C99_004581
   Evidence: PMID 14770309, 14770310

476. MAR05611
   alanine [extracellular] + Na+ [extracellular] + proline [cytosol] => alanine [cytosol] + Na+ [cytosol] + proline [extracellular]
   Genes: V3C99_004581 or V3C99_007156
   Evidence: PMID 14770309, 14770310

477. MAR05738
   alanine [cytosol] + Na+ [extracellular] + proline [extracellular] => alanine [extracellular] + Na+ [cytosol] + proline [cytosol]
   Genes: V3C99_004581
   Evidence: PMID 14770309, 14770310

478. MAR05612
   alanine [extracellular] + asparagine [cytosol] + Na+ [extracellular] => alanine [cytosol] + asparagine [extracellular] + Na+ [cytosol]
   Genes: V3C99_004581
   Evidence: PMID 14770309, 14770310

479. MAR05753
   alanine [cytosol] + asparagine [extracellular] + Na+ [extracellular] => alanine [extracellular] + asparagine [cytosol] + Na+ [cytosol]
   Genes: V3C99_004581
   Evidence: PMID 14770309, 14770310

480. MAR05613
   alanine [extracellular] + Na+ [extracellular] + valine [cytosol] => alanine [cytosol] + Na+ [cytosol] + valine [extracellular]
   Genes: V3C99_004581 or V3C99_007156
   Evidence: PMID 14770309, 14770310

481. MAR05768
   alanine [cytosol] + Na+ [extracellular] + valine [extracellular] => alanine [extracellular] + Na+ [cytosol] + valine [cytosol]
   Genes: V3C99_004581
   Evidence: PMID 14770309, 14770310

482. MAR05614
   alanine [extracellular] + Na+ [extracellular] + threonine [cytosol] => alanine [cytosol] + Na+ [cytosol] + threonine [extracellular]
   Genes: V3C99_004581
   Evidence: PMID 14770309, 14770310

483. MAR05783
   alanine [cytosol] + Na+ [extracellular] + threonine [extracellular] => alanine [extracellular] + Na+ [cytosol] + threonine [cytosol]
   Genes: V3C99_004581
   Evidence: PMID 14770309, 14770310

484. MAR05615
   alanine [extracellular] + homoserine [cytosol] + Na+ [extracellular] => alanine [cytosol] + homoserine [extracellular] + Na+ [cytosol]
   Genes: V3C99_004581 or V3C99_007156
   Evidence: PMID 14770309, 14770310

485. MAR05798
   alanine [cytosol] + homoserine [extracellular] + Na+ [extracellular] => alanine [extracellular] + homoserine [cytosol] + Na+ [cytosol]
   Genes: V3C99_004581
   Evidence: PMID 14770309, 14770310

486. MAR05616
   alanine [extracellular] + isoleucine [cytosol] + Na+ [extracellular] => alanine [cytosol] + isoleucine [extracellular] + Na+ [cytosol]
   Genes: V3C99_004581 or V3C99_007156
   Evidence: PMID 14770309, 14770310

487. MAR05813
   alanine [cytosol] + isoleucine [extracellular] + Na+ [extracellular] => alanine [extracellular] + isoleucine [cytosol] + Na+ [cytosol]
   Genes: V3C99_004581
   Evidence: PMID 14770309, 14770310

488. MAR05832
   alanine [extracellular] + lysine [cytosol] + Na+ [extracellular] => alanine [cytosol] + lysine [extracellular] + Na+ [cytosol]
   Genes: V3C99_004581
   Evidence: PMID 14770309, 14770310

489. MAR05908
   alanine [cytosol] + lysine [extracellular] => alanine [extracellular] + lysine [cytosol]
   Genes: (V3C99_009916 or V3C99_011790) and V3C99_004581
   Evidence: PMID 14770309, 14770310

490. MAR05833
   alanine [extracellular] + arginine [cytosol] + Na+ [extracellular] => alanine [cytosol] + arginine [extracellular] + Na+ [cytosol]
   Genes: V3C99_004581
   Evidence: PMID 14770309, 14770310

491. MAR05924
   alanine [cytosol] + arginine [extracellular] => alanine [extracellular] + arginine [cytosol]
   Genes: (V3C99_009916 or V3C99_011790) and V3C99_004581
   Evidence: PMID 14770309, 14770310

492. MAR05834
   alanine [extracellular] + Na+ [extracellular] + ornithine [cytosol] => alanine [cytosol] + Na+ [cytosol] + ornithine [extracellular]
   Genes: V3C99_004581
   Evidence: PMID 14770309, 14770310

493. MAR05940
   alanine [cytosol] + ornithine [extracellular] => alanine [extracellular] + ornithine [cytosol]
   Genes: (V3C99_009916 or V3C99_011790) and V3C99_004581
   Evidence: PMID 14770309, 14770310

494. MAR05835
   alanine [extracellular] + histidine [cytosol] + Na+ [extracellular] => alanine [cytosol] + histidine [extracellular] + Na+ [cytosol]
   Genes: V3C99_004581
   Evidence: PMID 14770309, 14770310

495. MAR05956
   alanine [cytosol] + histidine [extracellular] => alanine [extracellular] + histidine [cytosol]
   Genes: (V3C99_009916 or V3C99_011790) and V3C99_004581
   Evidence: PMID 14770309, 14770310

496. MAR05836
   alanine [extracellular] + citrulline [cytosol] + Na+ [extracellular] => alanine [cytosol] + citrulline [extracellular] + Na+ [cytosol]
   Genes: V3C99_004581
   Evidence: PMID 14770309, 14770310

497. MAR05972
   alanine [cytosol] + citrulline [extracellular] => alanine [extracellular] + citrulline [cytosol]
   Genes: (V3C99_009916 or V3C99_011790) and V3C99_004581
   Evidence: PMID 14770309, 14770310

498. MAR06372
   alanine [extracellular] + H+ [extracellular] => alanine [cytosol] + H+ [cytosol]
   Genes: V3C99_000117
   Evidence: PMID 12748860

499. MAR04790
   alanine [cytosol] <=> alanine [peroxisome]

500. L-Alanine Reversible Transport via Proton Symport, Lysosomal (MAR00066)
   alanine [lysosome] + H+ [lysosome] <=> alanine [cytosol] + H+ [cytosol]
   Genes: V3C99_000117
   Evidence: PMID 11390972, 11959859

501. Transport of L-Cystine (L-Alanine antiport) by B0, +At Transporter (MAR06891)
   alanine [cytosol] + cystine [extracellular] => alanine [extracellular] + cystine [cytosol]
   Genes: V3C99_009916 or V3C99_011790
   Evidence: PMID 10958334, 19184091, 18195088, 11546643

502. Transport of Alanine by Y+Lat1 Or Y+Lat2 with Symporter of H (MAR06863)
   alanine [extracellular] + arginine [cytosol] + H+ [extracellular] => alanine [cytosol] + arginine [extracellular] + H+ [cytosol]
   Genes: V3C99_004581
   Evidence: PMID 11546643, 18195088

503. MAR05068
   arginine [extracellular] => arginine [cytosol]
   Genes: V3C99_011188 or V3C99_013404
   Evidence: PMID 17466261, 7718542, 10049700, 10072483, 10391915, 10574970, 11004451, 11311135, 11389679, 11557028, 11564694, 11742812, 11827462, 12117417, 12824232, 14574404, 14770310, 7690540, 9751058, 9759917, 12883891, 16288981, 1904693, 4424190, 6432599, 9868191, 15465786, 16082501

504. MAR05578
   arginine [cytosol] + lysine [extracellular] <=> arginine [extracellular] + lysine [cytosol]
   Genes: V3C99_004581 or V3C99_007156
   Evidence: PMID 14770309, 14770310

505. MAR05582
   arginine [cytosol] + ornithine [extracellular] <=> arginine [extracellular] + ornithine [cytosol]
   Genes: V3C99_004581 or V3C99_007156
   Evidence: PMID 14770309, 14770310

506. MAR05583
   arginine [cytosol] + histidine [extracellular] <=> arginine [extracellular] + histidine [cytosol]
   Genes: V3C99_004581 or V3C99_007156
   Evidence: PMID 14770309, 14770310

507. MAR05584
   arginine [cytosol] + citrulline [extracellular] <=> arginine [extracellular] + citrulline [cytosol]
   Genes: V3C99_004581 or V3C99_007156
   Evidence: PMID 14770309, 14770310

508. MAR05923
   arginine [extracellular] + glycine [cytosol] => arginine [cytosol] + glycine [extracellular]
   Genes: (V3C99_009916 or V3C99_011790) and V3C99_004581
   Evidence: PMID 14770309, 14770310